Relations of Homo sapiens FAM83D in Comparative Toxicogenomics Database, through Pathway Commons
This database curates links between chemicals and genes. Its gene-to-gene pairs are inferred by rule, often only because both genes are linked to the same chemical, so the cited papers may not show a direct effect.

FAM83D has its expression controlled by NOG [PMID 27188386].
FAM83D has its state changed by AQP7 [PMID 11972053, 32406909]; AQP9 [PMID 11972053, 19341753, 32406909]; AS3MT [PMID 28537708, 32406909]; CTSL [PMID 23968587, 32406909]; GSTO1 [PMID 16930657, 32406909]; PNP [PMID 12928150, 19248796, 32406909]; SLCO1B1 [PMID 16479312, 32406909].
FAM83D is affected by 2,2',4,4'-Tetrabromodiphenyl ether [PMID 31173147]; 2,3,7,8-tetrachlorodibenzodioxine [PMID 21802500, 32109520, 33387578]; 2-methylcholine [PMID 21179406]; 2-palmitoylglycerol [PMID 37199045]; Arsenic [PMID 25304211]; CGP 52608 [PMID 28238834]; Copper [PMID 20971185]; FR900359 [PMID 37730182]; Lactic Acid [PMID 30851411]; N(alpha)-methyl-L-tryptophan [PMID 31054353]; N-Nitrosopyrrolidine [PMID 32234424]; N-methyl-4-phenylpyridinium [PMID 24810058]; O-methyleugenol [PMID 32234424]; Vincristine [PMID 23649840]; Zinc deficiency [PMID 18593933]; acrylamide [PMID 28959563, 32763439]; aflatoxin B1 [PMID 27153756, 32234424]; all-trans-retinoic acid [PMID 33167477]; antimycin A [PMID 33512557]; aristolochic acid A [PMID 33212167]; arsenite(3-) [PMID 32406909]; azathioprine [PMID 22623647]; benzo[a]pyrene [PMID 20064835, 21632981, 26238291]; benzo[a]pyrene diol epoxide I [PMID 19150397, 20018196, 20382639]; bis(2-chloroethyl) sulfide [PMID 25102026].
FAM83D is affected by bisphenol A [PMID 25181051, 26063408, 29275510, 30903817]; caffeine [PMID 35688186]; calcitriol [PMID 21592394]; carbamazepine [PMID 25979313]; cisplatin [PMID 27392435, 27594783]; copper(II) oxide [PMID 22077320]; copper(II) sulfate [PMID 19549813]; cyclosporin A [PMID 20106945, 21632981, 25562108, 27989131]; deoxynivalenol [PMID 31863870]; diallyl trisulfide [PMID 34995734]; diethyl maleate [PMID 33545341]; dioxygen [PMID 26516004]; dorsomorphin [PMID 27188386]; doxorubicin [PMID 29803840]; genistein [PMID 20884965]; hydroquinone [PMID 23416264]; leflunomide [PMID 28988120]; nickel atom [PMID 25583101]; niclosamide [PMID 28284560]; palbociclib [PMID 22869556]; paracetamol [PMID 21420995]; perfluorononanoic acid [PMID 32588087]; perfluorooctanoic acid [PMID 36326898]; phenylmercury acetate [PMID 26272509, 27188386]; potassium dichromate [PMID 23718831].
FAM83D is affected by quercetin [PMID 21632981]; rotenone [PMID 28374803, 33512557]; sodium arsenite [PMID 29301061, 34032870]; sunitinib [PMID 31533062]; testosterone [PMID 21592394]; thapsigargin [PMID 22378314]; triclosan [PMID 30510588]; troglitazone [PMID 19140230]; tunicamycin [PMID 22378314, 29453283]; valproic acid [PMID 25979313, 29154799].
FAM83D is in a complex with G3BP1; RORA.